Defa6 (MGI:MGI:99582)
Organism: Mus musculus
Type: Gene Ontology causal activity model

Annotated activities:
- Defa6 acts causally upstream of or within defense response to Gram-negative bacterium [genetic interaction: PMID 11248802]
- Defa6 acts causally upstream of or within defense response to bacterium [direct assay: PMID 7927786]
- Defa6 acts causally upstream of or within cellular response to lipopolysaccharide [genetic interaction: PMID 11248802]
- Defa6 acts causally upstream of or within response to xenobiotic stimulus [direct assay: PMID 11248802]
- Defa6 acts causally upstream of or within defense response to Gram-positive bacterium [genetic interaction: PMID 11248802]
Other statements:
- Defa6 (located in extracellular region) [direct assay: PMID 11248802]